STOML2: innate immunity interactions
Curated in InnateDB. Organism: Homo sapiens.

ADRB2 physically associates with STOML2 (physical association). coimmunoprecipitation, epithelial cell, embryonic kidney cell line, PMID 23798571
APP physically associates with STOML2 (physical association). protein array, PMID 21832049
SUZ12 physically associates with STOML2 (physical association). anti bait coimmunoprecipitation, epithelial cell, prostate gland, PMID 24457600